Organism: Homo sapiens
Source: CollecTRI2
Regulator class: transcription cofactor
Content: signed links from curated resources and from text mining of abstracts (ExTRI2); counts in brackets are statements of an increase or a decrease

Activated targets (2):
- CDK1 (cyclin dependent kinase 1): ExTRI2; PMID 30033083
- NAP1L1 (nucleosome assembly protein 1 like 1): ExTRI2; PMID 17339334

Repressed targets (8):
- AR (androgen receptor): ExTRI2; PMID 25961239
- CYP24A1 (cytochrome P450 family 24 subfamily A member 1): ExTRI2 (0 up, 2 down); PMID 17339334, 15173382, 18726998
- E2F1 (E2F transcription factor 1): ExTRI2; PMID 17929852
- F2R (coagulation factor II thrombin receptor): ExTRI2; PMID 25961239
- KLK3 (kallikrein related peptidase 3): ExTRI2; PMID 17356171
- NR0B1 (nuclear receptor subfamily 0 group B member 1): ExTRI2; PMID 25961239
- SLC22A8 (solute carrier family 22 member 8): ExTRI2 (0 up, 2 down); PMID 12524175
- VDR (vitamin D receptor): ExTRI2 (0 up, 2 down); PMID 17339334, 25961239

Targets with no sign in the literature, given a negative sign by the database's default rules (1):
- NIF3L1 (NGG1 interacting factor 3 like 1): ExTRI2; PMID 12522100

Regulator: COPS2 (COP9 signalosome subunit 2)
